# BRCA1-IRIS-pre-replication complex

Organism: Homo sapiens
Source: CORUM
Purification: anti bait coimmunoprecipitation; chromatin immunoprecipitation assay
Reference: PMID 15448696

BRCA1-IRIS is a BRCA1 gene product encoded by an uninterrupted open reading frame that extends from codon 1 of the known BRCA1 open reading frame to a termination point 34 triplets into intron 11. BRCA1-IRIS localizes to the nucleus and fails to interact with BARD1.

Subunits (4):
- BRCA1 (BRCA1 DNA repair associated): Breast cancer type 1 susceptibility protein
- GMNN (geminin DNA replication inhibitor): Geminin
- CDC6 (cell division cycle 6): Cell division control protein 6 homolog
- ORC1 (origin recognition complex subunit 1): Origin recognition complex subunit 1

Functions: nucleus; DNA replication
